SARS coronavirus uridylate-specific endoribonuclease
KEGG ortholog K25024
Symbol: nsp15

Pathways:
Viral genome structure (map03230)
Virion - Coronavirus (map03262)
Coronavirus disease - COVID-19 (map05171)

Functional classification:
KEGG Orthology (KO) > Brite Hierarchies > Viral protein families > Viral proteins
Viral proteins > +ssRNA viruses > Coronavirus

References:
Yoshimoto FK. The Proteins of Severe Acute Respiratory Syndrome Coronavirus-2 (SARS CoV-2 or n-COV19), the Cause of COVID-19. Protein J 39:198-216 (2020) doi:10.1007/s10930-020-09901-4
